MNXR178262: 1,4-alpha-glucan branching enzyme

Reaction: 6-alpha-D--1-4-alpha-D-Glucano--Glucan = POLY-GLUCOSYLATED-GLYCOGENINS
Not balanced or not checked.
Compounds:
- 6-alpha-D--1-4-alpha-D-Glucano--Glucan (MNXM488876; seedM:cpd22197), C24H42O21, charge 0, SMILES OC[C@@H]1O[C@@H](OC[C@@H]2O[C@@H](O[C@@H]3[C@@H](O)[C@H](O)[C@H](O)O[C@H]3CO)[C@@H](O)[C@H](O)[C@H]2O[C@@H]2O[C@@H](CO)[C@H](O)[C@@H](O)[C@@H]2O)[C@@H](O)[C@H](O)[C@H]1O
- POLY-GLUCOSYLATED-GLYCOGENINS (MNXM738107; seedM:cpd27800), C21H29NO12*3, charge 1, SMILES [*][NH2+][C@@H](CC1=CC=C(O[C@H]2O[C@H](CO)[C@@H](O[C@H]3O[C@H](CO)[C@@H](O[*])[C@H](O)[C@H]3O)[C@H](O)[C@H]2O)C=C1)C([*])=O
EC numbers: 2.4.1.18 (1,4-alpha-glucan branching enzyme)

The same reaction in each source database:
- ModelSEED rxn28348 (1,4-alpha-glucan branching enzyme; Amylo-(1,4 to 1,6)transglucosidase; Amylo-(1,4-1,6)-transglycosylase; Branching enzyme; Glycogen branching enzyme; RXN-7669.d): POLY-GLUCOSYLATED-GLYCOGENINS = 6-alpha-D--1-4-alpha-D-Glucano--Glucan
